myo-inositol 1,3,4,5,6-pentakisphosphate (Homo sapiens): relations recorded in HumanCyc
Pathway Commons derived these pairs by rule from the database's reactions. Any PMIDs belong to those reactions, and may not test the pair.

myo-inositol 1,3,4,5,6-pentakisphosphate is produced from myo-inositol hexakisphosphate(12-).